Pathway figure: GRP78 mediates hypoxia-induced EMT through smad2/3 and SRC/MAPK signaling
Paper: Glucose-Regulated Protein 78 Signaling Regulates Hypoxia-Induced Epithelial–Mesenchymal Transition in A549 Cells. Ling-Ling Sun, et al. Front Oncol. 2019;9:137. PMC6423493, Figure 5
Automatic matches of the figure's words to Homo sapiens gene names (unchecked): SRC, SMAD2, SMAD3, CDH1

Caption: GRP78 mediates hypoxia-induced EMT through smad2/3 and SRC/MAPK signaling. Hypoxia induced the high expression of GRP78. High expressed GRP78 activated the smad2/3 and Src/MAPK pathway. The pathway activated the expression of EMT transcription factor (snail, Twist and ZEB) and collaborated with them to induce the expression of Fibronectin, Vimentin and inhibit the expression of E-cadherin.
